Organism: Plasmodium falciparum 3D7
Source: Malaria Parasite Metabolic Pathways (MPMP)

Proteins in the map:
- CDC48 (EC 3.6.4.6): PF3D7_0711000 (AAA family ATPase, CDC48 subfamily)
- Hrd1 (EC 6.3.2.19): PF3D7_1422500 (ERAD-associated E3 ubiquitin-protein ligase HRD1)
- Npl4: PF3D7_0507700 (nuclear protein localization protein 4, putative)
- Ubiquitin: PF3D7_0505800 (small ubiquitin-related modifier); PF3D7_1113400 (ubiquitin domain-containing protein DSK2, putative)
- Ufd1: PF3D7_0524800 (ubiquitin fusion degradation protein 1, putative); PF3D7_0916500 (ubiquitin fusion degradation protein 1); PF3D7_1418000 (ubiquitin fusion degradation protein UFD1, putative)

This is the pathway A Model for Hrd1-Mediated Retrotranslocation in ERAD

Category: Biochemistry > Post-translational - Other protein modifications
